Relations of Homo sapiens CCL4 in Comparative Toxicogenomics Database, through Pathway Commons
This database curates links between chemicals and genes. Its gene-to-gene pairs are inferred by rule, often only because both genes are linked to the same chemical, so the cited papers may not show a direct effect.

CCL4 has its expression controlled by AHR [PMID 25831079]; CLEC4E [PMID 26296894]; CNR2 [PMID 10821843]; IFNG [PMID 30768972]; IL1B; NQO1 [PMID 21034357]; TNF; TP53 [PMID 36775894].
CCL4 has its state changed by ACE [PMID 14738173, 21913898]; ADRB2 [PMID 17369603, 21913898]; AKR1B10 [PMID 21187079, 30806763]; AKR1C3 [PMID 21187079, 30806763]; ANXA1 [PMID 21777521, 21913898]; CAT [PMID 10899936, 21913898]; CYP27A1 [PMID 8443234, 8496670, 9215552, 9660774, 11408283, 11714861 and 9 more]; CYP2B6 [PMID 19211157, 23249762]; DUSP1 [PMID 21911040, 21913898]; EGF [PMID 17805209, 21913898]; FGF20 [PMID 12360478, 21913898]; GSTM2 [PMID 10905636, 21913898]; GSTM3 [PMID 10905636, 21913898]; HIF1A [PMID 20042640, 21913898]; HMOX1 [PMID 19428335, 21913898, 22155307]; HPGD [PMID 19584167, 21913898]; IFNG; IL10 [PMID 7582491, 12548226, 21913898]; IL1A [PMID 8218930, 15167967, 21513769, 21913898]; IL1B [PMID 1515551, 7582491, 9266823, 11229466, 11854442, 12512699 and 25 more]; NOS2 [PMID 21147091, 21913898]; PDGFA [PMID 19201774, 21913898]; PLD1 [PMID 17640750, 21913898]; PLD2 [PMID 17640750, 21913898]; PTGES [PMID 17369862, 19428335, 20042640, 21913898].
CCL4 has its state changed by PTGES2 [PMID 21913898]; PTGS1 [PMID 10231640, 10718109, 14508638, 16894348, 17084486, 19751497 and 1 more]; PTGS2 [PMID 7575673, 8621535, 8662662, 9266823, 9705326, 10231640 and 54 more]; SIRT1 [PMID 20844277, 21913898, 23257246]; SLC22A6 [PMID 12388633, 21913898]; SLC22A9 [PMID 12388633, 21913898]; SLCO1B1 [PMID 19211157, 20176623]; SLCO1B3 [PMID 19211157, 20176623]; SLCO2B1 [PMID 19211157, 20176623]; SOD2 [PMID 14514642, 21913898]; STAR [PMID 12368294, 15863358, 24370436]; TNF [PMID 1515551, 1993070, 9576062, 12743569, 15489888, 16492401 and 9 more]; VEGFA [PMID 21681689, 21913898].
CCL4 is affected by (-)-anisomycin [PMID 20116850]; (-)-demecolcine [PMID 23649840]; 1,3-benzothiazole-2-thiol [PMID 16314067]; 1,4-benzoquinone [PMID 17572062]; 1,4-phenylenediamine [PMID 20713136]; 1-chloro-2,4-dinitrobenzene [PMID 15585374, 16314067, 18353026, 19647056, 20146380, 28219650]; 1-fluoro-2,4-dinitrobenzene [PMID 18353026]; 15-acetyldeoxynivalenol [PMID 23792671]; 2,2',4,4'-Tetrabromodiphenyl ether [PMID 19211157]; 2,3,7,8-tetrachlorodibenzodioxine [PMID 27783115]; 2,6-dichloroindophenol [PMID 21034357]; 27-Hydroxycholesterol [PMID 24370436]; 3,3',4,4',5-pentachlorobiphenyl [PMID 30768972]; 4-(ethoxymethylene)-2-phenyloxazol-5-one [PMID 15585374, 19647056, 21404309]; 7-ketocholesterol [PMID 24895526]; 7alpha-hydroxycholesterol [PMID 24370436]; Arsenic [PMID 16835338]; Arsenic Trioxide [PMID 19828696]; Bandrowski's base [PMID 18202158]; Benzethonium [PMID 20116850]; D-penicillamine [PMID 19575532, 22843330]; Dasatinib [PMID 17962511]; Delta(9)-tetrahydrocannabinol [PMID 32103029]; Lactic Acid [PMID 18353026]; Methylbenzethonium chloride [PMID 20116850].
CCL4 is affected by N(alpha)-methyl-L-tryptophan [PMID 22595364, 31054353]; NSC 23766 [PMID 36009428]; Proscillaridin [PMID 20116850]; Resveratrol [PMID 24895526]; S-(1,2-dichlorovinyl)-L-cysteine [PMID 35811015]; SB 203580 [PMID 19100307]; Tigecycline [PMID 19874226]; Vincristine [PMID 23649840]; alclometasone dipropionate [PMID 20116850]; alexidine [PMID 20116850]; all-trans-retinoic acid [PMID 15498508, 19828696]; alpha-hexylcinnamaldehyde [PMID 18353026]; aluminium hydroxide [PMID 18390722]; antimycin A [PMID 20116850]; aripiprazole [PMID 31476115]; arsenite(3-) [PMID 22959463]; beclomethasone [PMID 20116850]; benzene-1,2,4-triol [PMID 17572062, 24530881]; benzo[a]pyrene [PMID 20064835, 27901495]; benzocaine [PMID 18353026]; beryllium sulfate [PMID 16314022]; betamethasone [PMID 20116850]; bis(2-chloroethyl) sulfide [PMID 17720292]; bisphenol A [PMID 31601247]; budesonide [PMID 20116850].
CCL4 is affected by camptothecin [PMID 20116850]; catechol [PMID 17572062]; cephaeline [PMID 20116850]; chloromethylisothiazolinone [PMID 18353026]; chlorothalonil [PMID 32289622]; cholesterol [PMID 26296894]; cinnamaldehyde [PMID 30806763]; cisplatin [PMID 27594783]; clopidogrel [PMID 16856976]; cobalt(2+) sulfate [PMID 16314067, 20713136]; cortisol [PMID 20116850]; cyclosporin A [PMID 27989131, 33631201]; daunorubicin [PMID 20116850]; deoxynivalenol [PMID 21074547, 22846391, 22968694, 27757495]; dequalinium [PMID 20116850]; dexamethasone [PMID 27568862]; dichromium trioxide [PMID 24885771]; diepoxybutane [PMID 36775894]; digitoxigenin [PMID 20116850]; digoxigenin [PMID 20116850]; digoxin [PMID 20116850]; dihydroxyacetone [PMID 32506039]; dioxygen [PMID 25831079]; emetine [PMID 20116850]; ethyl methanesulfonate [PMID 23649840].
CCL4 is affected by eugenol [PMID 15585374, 18353026, 30806763]; farnesol [PMID 30806763]; ferric oxide [PMID 24885771, 35872045]; fludrocortisone [PMID 20116850]; fulvestrant [PMID 31601247]; fumonisin B1 [PMID 27757495]; genistein [PMID 15256057]; geraniol [PMID 30806763]; glutaraldehyde [PMID 20713136]; hydralazine [PMID 17183730]; hydrolysable tannin [PMID 15976037]; hydroquinone [PMID 17572062, 18353026]; indirubin-3'-monoxime [PMID 18958680]; indometacin [PMID 21913898]; ionomycin [PMID 17572062, 17685462]; lanatoside C [PMID 20116850]; lipopolysaccharide [PMID 9122163, 10027076, 10975854, 12057914, 14966191, 15289356 and 19 more]; meclocycline [PMID 20116850]; methionine sulfoximine [PMID 20116850]; methotrexate [PMID 17400583, 19100307]; methyl methanesulfonate [PMID 23649840]; methylisothiazolinone [PMID 30806763]; mevalonic acid [PMID 16321392]; minocycline [PMID 20116850]; nickel atom [PMID 23195993, 25583101].
CCL4 is affected by nickel sulfate [PMID 12060402, 15585374, 16314067, 16780908, 18353026, 20713136]; oxytetracycline [PMID 20116850]; ozone [PMID 31476115]; palmatine [PMID 20116850]; phorbol 13-acetate 12-myristate [PMID 9122163, 17572062, 17685462, 18958680]; poly(I:C) [PMID 27783115]; potassium dichromate [PMID 18353026]; prednisolone [PMID 20116850]; propidium [PMID 20116850]; prostaglandin E2 [PMID 16303787, 21913898]; puromycin [PMID 20116850]; ritonavir [PMID 26626330]; roflumilast [PMID 21913898]; silicon dioxide [PMID 23806026]; simvastatin [PMID 16321392]; sodium arsenite [PMID 29301061, 37682722]; sodium dichromate [PMID 17685462]; sodium dodecyl sulfate [PMID 20713136]; succimer [PMID 26378955]; tamibarotene [PMID 15498508]; thiostrepton [PMID 22321511]; titanium dioxide [PMID 19464567, 19695317, 20005940, 23557971, 27760801, 29774637]; troglitazone [PMID 19631733, 20846491]; tunicamycin [PMID 33545341]; usnic acid [PMID 22777745].
CCL4 is affected by valproic acid [PMID 17183730, 29154799].